ACAD9: innate immunity interactions
Curated in InnateDB. Organism: Homo sapiens.

ADRB2 physically associates with ACAD9 (physical association). affinity chromatography technology, epithelial cell, embryonic kidney cell line, PMID 23798571